EC 2.1.3.10: malonyl-S-ACP:biotin-protein carboxyltransferase

Class: Transferases (EC 2.-.-.-) > Transferring one-carbon groups (EC 2.1.-.-) > Carboxy- and carbamoyltransferases (EC 2.1.3.-)
Reaction catalysed:
- N(6)-biotinyl-L-lysyl-[protein] + malonyl-[ACP] = N(6)-carboxybiotinyl-L-lysyl-[protein] + acetyl-[ACP]
Rhea reactions: N(6)-biotinyl-L-lysyl-[protein] + malonyl-[ACP] = N(6)-carboxybiotinyl-L-lysyl-[protein] + acetyl-[ACP] (RHEA:23028)
Comments:
- Derived from the components MadC and MadD of the anaerobic bacterium Malonomonas rubra, this enzyme is a component of EC 7.2.4.4.
- The carboxy group is transferred from malonate to the cofactor of the biotin protein (MadF) with retention of configuration.
- Similar to EC 4.1.1.87, which forms part of the biotin-independent EC 4.1.1.88, this enzyme also follows on from EC 2.3.1.187, and results in the regeneration of the acetyl-[acyl-carrier protein].

Swiss-Prot proteins (2 in 1 organisms):
- Malonomonas rubra: madC (O06926), madD (O06927)
